# phosphatidylinositol-4-phosphate 3-kinase catalytic subunit type 2 gamma
Class: enzyme
Family: Phosphatidylinositol-4-phosphate 3-kinase family; Phosphatidylinositol kinases
Genes: human PIK3C2G; mouse Pik3c2g; rat Pik3c2g

Ligands:
- SAR260301 (inhibitor, inhibition; pIC50 5.4; human; PMID 24387221)